alcohol dehydrogenase (Zn-dependent) (PA2119); also called adh

Organism: Pseudomonas aeruginosa PAO1
Location: Cytoplasmic
General function: oxidation-reduction process
Specific function: catalytic activity, oxidoreductase activity, zinc ion binding

Reactions:
Secondary-Alcohols + NAD+ => LONG-CHAIN-KETONE + NADH + Hydrogen ion
Primary-Alcohols => Aldehydes
Ethanol + Ubiquinones => Acetaldehyde + Ubiquinols

Gene Ontology:
Function: catalytic activity; oxidoreductase activity; zinc ion binding
Process: oxidation-reduction process